Prifinium bromide (JAN/INN)
KEGG drug D01377
Also called: Padrin (TN)

[Properties]
  Formula: C22H28N. Br
  Exact mass: 385.1405
  Mol weight: 386.37

[Efficacy]
  Antispasmodic, Muscarinic acetylcholine receptor antagonist

[Pathways of the targets]
  Calcium signaling pathway (hsa04020)
  cAMP signaling pathway (hsa04024)
  Neuroactive ligand-receptor interaction (hsa04080)
  Cholinergic synapse (hsa04725)

[Class]
  Neuropsychiatric agent
  DG01491  Muscarinic cholinergic receptor antagonist
  Gastrointestinal agent
  DG01975  Agents for peptic ulcer

[Classification]
  Anatomical Therapeutic Chemical (ATC) classification > A ALIMENTARY TRACT AND METABOLISM > A03 DRUGS FOR FUNCTIONAL GASTROINTESTINAL DISORDERS > A03A DRUGS FOR FUNCTIONAL GASTROINTESTINAL DISORDERS > A03AB Synthetic anticholinergics, quaternary ammonium compounds > A03AB18 Prifinium bromide
  Drug groups > Neuropsychiatric agent > DG01491  Muscarinic cholinergic receptor antagonist
  Drug groups > Gastrointestinal agent > DG01975  Agents for peptic ulcer
  Target-based classification of drugs > G Protein-coupled receptors > Rhodopsin family > Acetylcholine (muscarinic) > CHRM

[Comment]
  Quaternary ammonium compound
  Same as: C12814
  ATC code: A03AB18

[Cross-references]
  CAS: 4630-95-9
  PubChem: 7848440
  ChEBI: 32052
  LigandBox: D01377
  J-GLOBAL: J244.762B
